RNA Polymerase II holoenzyme complex (hypophosphor (RNA Polymerase II holoenzyme complex (hypophosphorylated):TFIIF complex [nucleoplasm])
Signalling relations curated in SPIKE. Organism: Homo sapiens.
Generated from Reactome RNA_Polymerase_II_holoenzyme_complex__hypophosphorylated__TFIIF_complex__nucleoplasm_1

Complex with members: POLR2J, POLR2A, TFIIF, POLR2F, POLR2I, POLR2L, POLR2B, POLR2E, POLR2C, POLR2H, POLR2D, POLR2G, POLR2K
Member of: RNA Pol II (hypophosphorylated):capped pre-mRNA co (complex)